Hydroxycarboxylic acid receptors
Organism: Homo sapiens
Source: HGNC, mainclass

Members (3):
HCAR1, HCAR2, HCAR3